Pathway figure: Perturbed metabolic pathways associated with PENs-induced AD
Paper: Serum metabolomics analysis reveals potential biomarkers of penicillins-induced fatal anaphylactic shock in rats. Qianwen Shi, et al. Sci Rep. 2024;14(NA). PMC11464644, F6
Possible Homo sapiens genes, matched automatically to the figure's text: IGHE, SPACA9, SPG21, PTGDS, HPGDS, PCLAF

Caption: The perturbed metabolic pathways associated with PENs-induced AD. Orange and blue indicate an increase and decrease in the levels of metabolite, respectively. *: The common metabolites in the four PENs-induced AD groups. The mechanism of type I immediate hypersensitivity to PENs adapted from Castells2
